Transfer of the GlcNAc-1-phosphate moiety: reactions of human microbiome metabolites

Source: MiMeDB, the Microbial Metabolites Database

Reactions (main precursor => main product):
Uridine diphosphate-N-acetylglucosamine => Uridine 5'-monophosphate; enzyme: Undecaprenyl-phosphate alpha-N-acetylglucosaminyl 1-phosphate transferase; found in 1 microbe, among them Escherichia coli; source PathBank